High throughput 13C-metabolic flux analysis of 3-hydroxypropionic acid producing Pichia pastoris reveals limited availability of acetyl-CoA and ATP due to tight control of the glycolytic flux
High throughput 13C-metabolic flux analysis of 3-hydroxypropionic acid producing Pichia pastoris reveals limited availability of acetyl-CoA and ATP due to tight control of the glycolytic flux. Albert Fina, et al. Microb Cell Fact. 2023;22:117. PMC10308795, F2

Metabolic pathway from pyruvate to 3-HP through cytosolic acetyl-CoA and malonyl-CoA in P. pastoris. The reactions catalysed by all the enzymes linked to overexpressed or deleted genes are displayed. Enzyme abbreviations: Pdc1: Pyruvate decarboxylase 1; Ald: Endogenous cytosolic aldehyde dehydrogenase; ACSSeL641P: Acetyl-CoA synthase from Salmonella enterica harbouring the point mutation L641P to avoid post-translational inhibition of the enzyme by acetylation; Acc1Yl: Acetyl-CoA carboxylase from Y. lipolytica; MCR-CCa: C-terminal domain of the malonyl-CoA reductase from C. aurantiacus; MCR-NCa: N-terminal domain of the malonyl-CoA reductase from C. aurantiacus; cPos5Sc: NADH kinase from S. cerevisiae located on the cytosol; ArDH: Arabitol dehydrogenase. Green and red arrows and enzyme abbreviations indicate whether the corresponding genes were overexpressed or deleted, respectively

Text mining of the figure suggests these Homo sapiens genes: ATP8A2, WDTC1, DECR1, ABCD1, PLA2G15, ACSS2, ACCS, APRT, MFAP1, ACACA, BCL2A1
